aszonalenin (cpd33459) in ModelSEED biochemistry

formula C23H23N3O2, charge 0, mass 373.454; SMILES C=CC(C)(C)[C@]12C[C@@H]3C(=O)Nc4ccccc4C(=O)N3C1Nc1ccccc12; InChIKey AVLMMDWEIUEKEK-VJEWXZQSSA-N

MetaCyc CPD-16898

Formed in:
- DMAPP + (R)-benzodiazepine dione => PPi + aszonalenin (rxn42149)
Consumed in:
- Acetyl-CoA + aszonalenin <=> CoA + LL-S490beta (rxn48509)